Reaction: hexadecanoyl-CoA + 1,2-Diacyl-sn-glycerol (1-hexadecanoyl,2-(11Z)-octadecenoyl, 16:0/18:1(11Z)) = TG(16:0/18:1(11Z)/16:0) + CoA
Not balanced or not checked.
Compounds:
- hexadecanoyl-CoA (MNXM1106160; chebi:57379), C37H62N7O17P3S, charge -4, SMILES CCCCCCCCCCCCCCCC(=O)SCCNC(=O)CCNC(=O)[C@H](O)C(C)(C)COP(=O)([O-])OP(=O)([O-])OC[C@H]1O[C@@H](N2C=NC3=C2N=CN=C3N)[C@H](O)[C@@H]1OP(=O)([O-])[O-]
- 1,2-Diacyl-sn-glycerol (1-hexadecanoyl,2-(11Z)-octadecenoyl, 16:0/18:1(11Z)) (MNXM145578; biggM:12dgr16018111Z)
- TG(16:0/18:1(11Z)/16:0) (MNXM146314; chebi:171582), C53H100O6, charge 0, SMILES CCCCCC/C=C\CCCCCCCCCC(=O)OC(COC(=O)CCCCCCCCCCCCCCC)COC(=O)CCCCCCCCCCCCCCC
- CoA (MNXM727276; chebi:57287), C21H32N7O16P3S, charge -4, SMILES CC(C)(COP(=O)([O-])OP(=O)([O-])OC[C@H]1O[C@@H](N2C=NC3=C2N=CN=C3N)[C@H](O)[C@@H]1OP(=O)([O-])[O-])[C@@H](O)C(=O)NCCC(=O)NCCS

The same reaction in each source database:
- BiGG: Coenzyme A + Triacylglycerol (16:0/18:1(11Z)/16:0) = Palmitoyl-CoA (n-C16:0CoA) + 1,2-Diacyl-sn-glycerol (1-hexadecanoyl,2-(11Z)-octadecenoyl, 16:0/18:1(11Z))
- ModelSEED: Palmitoyl-CoA + 1,2-Diacyl-sn-glycerol (1-hexadecanoyl,2-(11Z)-octadecenoyl, 16:0/18:1(11Z)) = CoA + Triacylglycerol (16:0/18:1(11Z)/16:0)

Names: Acyl-CoA: diacylglycerol acyltransferase (16:0); acyl-CoA: diacylglycerol acyltransferase (16:0); R_ACOADAGAT16018111Z160

Source identifiers: BiGG ACOADAGAT16018111Z160, ModelSEED rxn34799
MetaNetX MNXR190543
